nervonic acid
Mus musculus, Comparative Toxicogenomics Database, MeSH C013147

Effects on cell and tissue processes:
- [Palm Oil affects fatty acid metabolic process] which results in decreased abundance of nervonic acid, in Liver (PMID 39197524)
- [Palm Oil analog affects fatty acid metabolic process] which results in decreased abundance of nervonic acid, in Liver (PMID 39197524)
